EC 1.1.1.81: hydroxypyruvate reductase (BRENDA) (part 2 of 3)
Reaction: D-glycerate + NAD(P)+ = Hydroxypyruvate + NAD(P)H + H+

Hoover, G.J.; Jorgensen, R.; Rochon, A.; Bajwa, V.S.; Merrill, A.R.; Shelp, B.J. Identification of catalytically important amino acid residues for enzymatic reduction of glyoxylate in plants (2013), Biochim. Biophys. Acta, 1834, 2663-2671.
Organisms: Arabidopsis thaliana
Protein: A0A178WMD4, GLYR1 (A0A1I9LPQ6), HPR (Q9C9W5), HPR2 (Q9CA90), HPR3 (Q9LE33)
Natural substrates and products: D-glycerate + NAD+ -> hydroxypyruvate + NADH + H+; D-glycerate + NADP+ <=> hydroxypyruvate + NADPH + H+; HPR3 prefers NADPH over NADH and converts glycerate to hydroxypyruvate, the purified recombinant HPR3 shows similar activity with hydroxypyruvate and glyoxylate; the recombinant AtHPR1 prefers NADH over NADPH and hydroxypyruvate over glyoxylate. Isozyme AtHPR1 also converts glyoxylate to glycolate, albeit with much lower catalytic efficiency than for hydroxypyruvate; the recombinant AtHPR2 prefers NADPH over NADH but utilizes hydroxypyruvate and glyoxylate similarly
Substrates and products: hydroxypyruvate + NADH + H+ -> D-glycerate + NAD+; hydroxypyruvate + NADH + H+ -> D-glycerate + NAD+ (isoform HPR1 prefers NADH over NADPH and hydroxypyruvate over glyoxylate); hydroxypyruvate + NADH + H+ -> D-glycerate + NAD+ (isoform HPR2 prefers NADPH over NADH but utilizes hydroxypyruvate and glyoxylate similarly); hydroxypyruvate + NADH + H+ -> D-glycerate + NAD+ (isoform HPR3 prefers NADPH over NADH and glyoxylate over hydroxypyvruvate); hydroxypyruvate + NADPH + H+ -> D-glycerate + NADP+ (isoform HPR1 prefers NADH over NADPH and hydroxypyruvate over glyoxylate); hydroxypyruvate + NADPH + H+ -> D-glycerate + NADP+ (isoform HPR2 prefers NADPH over NADH but utilizes hydroxypyruvate and glyoxylate similarly); hydroxypyruvate + NADPH + H+ -> D-glycerate + NADP+ (isoform HPR3 prefers NADPH over NADH and glyoxylate over hydroxypyvruvate); the enzyme GLYR1 has negligible hydroxypyruvate dependent activity with NADPH
Cofactors: recombinant HPR3 prefers NADPH over NADH; the recombinant AtHPR2 prefers NADPH over NADH; NAD+; NADH; NADH (isoform HPR1 prefers NADH over NADPH); NADH (isoform HPR2 prefers NADPH over NADH); NADH (isoform HPR3 prefers NADPH over NADH); NADP+; NADPH; NADPH (isoform HPR1 prefers NADH over NADPH); NADPH (isoform HPR2 prefers NADPH over NADH); NADPH (isoform HPR3 prefers NADPH over NADH)
KM: 6.1 mM for Hydroxypyruvate (GLYR1, at pH 7.8 and 22°C)
kcat/KM: 0.232 mM-1 s-1 for Hydroxypyruvate (GLYR1, at pH 7.8 and 22°C)
Function: evolution (the enzyme belongs to the beta-HAD (beta-hydroxyacid dehydrogenase) protein family. AtHPR2 and AtHPR3 are 45% identical to each other at the amino acid level, but only 19-25% identical to AtHPR1, the NADH-dependent form, and 8-9% identical to the AtGLYRs. None of the AtHPRs contains the active-site residues conserved in AtGLYR1 and AtGLYR2, indicating that the sites responsible for reducing glyoxylate differ greatly between the AtGLYRs and AtHPRs); physiological function (hydroxypyruvate reductase activity is important in the recycling of metabolites derived during photorespiration)
Localisation: chloroplast; cytosol; peroxisome; plastid
pH optimum: 7.8 (assay at)
Cloning: gene HPR3, sequence comparisons of GLYR genes and HPR genes
Names used: glycerate dehydrogenase; GLYR1; HPR1; HPR1 (isoform); HPR2; HPR2 (isoform); HPR3; HPR3 (isoform); cf. EC 1.1.1.26

Zong, C.; Nie, X.; Zhang, D.; Ji, Q.; Qin, Y.; Wang, L.; Jiang, D.; Gong, C.; Liu, Y.; Zhou, G. Up regulation of glyoxylate reductase/hydroxypyruvate reductase (GRHPR) is associated with intestinal epithelial cells apoptosis in TNBS-induced experimental colitis (2016), Pathol. Res. Pract., 212, 365-371.
Organisms: Homo sapiens
Protein: GRHPR (Q9UBQ7)
Natural substrates and products: D-glycerate + NAD+ -> hydroxypyruvate + NADH + H+
Cofactors: NAD+
Function: physiological function (upregulation of glyoxylate reductase/hydroxypyruvate reductase is associated with intestinal epithelial cells apoptosis in trinitrobenzenesulfonic acid-induced colitis)
Source tissue: HT-29 cell; intestinal epithelial cell; liver
Names used: GRHPR (bifunctional enzyme with glyoxylate reductase and hydroxypyruvate reductase activities)

Lassalle, L.; Engilberge, S.; Madern, D.; Vauclare, P.; Franzetti, B.; Girard, E. New insights into the mechanism of substrates trafficking in glyoxylate/hydroxypyruvate reductases (2016), Sci. Rep., 6, 20629.
Organisms: Pyrococcus furiosus, Pyrococcus horikoshii, Pyrococcus yayanosii, Pyrococcus yayanosii CH1
Protein: gyaR (Q8U3Y2) [Pyrococcus furiosus]; gyaR (F8AEA4) [Pyrococcus yayanosii, Pyrococcus yayanosii CH1]
Natural substrates and products: hydroxypyruvate + NADH + H+ -> D-glycerate + NAD+ [Pyrococcus horikoshii, Pyrococcus yayanosii, Pyrococcus furiosus, Pyrococcus yayanosii CH1]; hydroxypyruvate + NADPH + H+ -> D-glycerate + NADP+ [Pyrococcus horikoshii, Pyrococcus yayanosii, Pyrococcus furiosus, Pyrococcus yayanosii CH1]
Cofactors: NADH (the enzyme prefers NADH over NADPH) [Pyrococcus horikoshii, Pyrococcus yayanosii, Pyrococcus furiosus]; NADPH (the enzyme prefers NADH over NADPH) [Pyrococcus horikoshii, Pyrococcus yayanosii, Pyrococcus furiosus]
Inhibitors (-): Hydroxypyruvate [Pyrococcus furiosus, Pyrococcus horikoshii, Pyrococcus yayanosii]
Ki: 0.35 mM for Hydroxypyruvate (in the presence of NADH, at pH 8.0 and 50°C) [Pyrococcus furiosus]; 0.76 mM for Hydroxypyruvate (in the presence of NADH, at pH 8.0 and 50°C) [Pyrococcus yayanosii]; 2 mM for Hydroxypyruvate (in the presence of NADPH, at pH 8.0 and 50°C) [Pyrococcus yayanosii]; 3.82 mM for Hydroxypyruvate (in the presence of NADH, at pH 8.0 and 50°C) [Pyrococcus horikoshii]
KM: 0.02 mM for Hydroxypyruvate (with NADPH as cosubstrate, at pH 8.0 and 50°C) [Pyrococcus horikoshii]; 0.07 mM for Hydroxypyruvate (with NADH as cosubstrate, at pH 8.0 and 50°C) [Pyrococcus horikoshii]; 0.09 mM for Hydroxypyruvate (with NADPH as cosubstrate, at pH 8.0 and 50°C) [Pyrococcus furiosus]; 0.14 mM for Hydroxypyruvate (with NADH as cosubstrate, at pH 8.0 and 50°C) [Pyrococcus furiosus]; 0.165 mM for Hydroxypyruvate (with NADPH as cosubstrate, at pH 8.0 and 50°C) [Pyrococcus yayanosii]; 0.41 mM for Hydroxypyruvate (with NADH as cosubstrate, at pH 8.0 and 50°C) [Pyrococcus yayanosii]
kcat: 0.6 s-1 for Hydroxypyruvate (with NADPH as cosubstrate, at pH 8.0 and 50°C) [Pyrococcus horikoshii]; 1.2 s-1 for Hydroxypyruvate (with NADPH as cosubstrate, at pH 8.0 and 50°C) [Pyrococcus furiosus]; 4.5 s-1 for Hydroxypyruvate (with NADH as cosubstrate, at pH 8.0 and 50°C) [Pyrococcus horikoshii]; 6.5 s-1 for Hydroxypyruvate (with NADPH as cosubstrate, at pH 8.0 and 50°C) [Pyrococcus yayanosii]; 10 s-1 for Hydroxypyruvate (with NADH as cosubstrate, at pH 8.0 and 50°C) [Pyrococcus furiosus]; 25 s-1 for Hydroxypyruvate (with NADH as cosubstrate, at pH 8.0 and 50°C) [Pyrococcus yayanosii]
kcat/KM: 15 mM-1 s-1 for Hydroxypyruvate (with NADPH as cosubstrate, at pH 8.0 and 50°C) [Pyrococcus furiosus]; 30 mM-1 s-1 for Hydroxypyruvate (with NADPH as cosubstrate, at pH 8.0 and 50°C) [Pyrococcus horikoshii]; 40 mM-1 s-1 for Hydroxypyruvate (with NADPH as cosubstrate, at pH 8.0 and 50°C) [Pyrococcus yayanosii]; 60 mM-1 s-1 for Hydroxypyruvate (with NADH as cosubstrate, at pH 8.0 and 50°C) [Pyrococcus yayanosii]; 65 mM-1 s-1 for Hydroxypyruvate (with NADH as cosubstrate, at pH 8.0 and 50°C) [Pyrococcus horikoshii]; 75 mM-1 s-1 for Hydroxypyruvate (with NADH as cosubstrate, at pH 8.0 and 50°C) [Pyrococcus furiosus]
Crystal structure: in complex with D-glycerate and NADPH, hanging drop vapor diffusion method, using 100 mM sodium acetate, pH 5.2, 15% (w/v) polyethylene glycol 400 and 100 mM NaCl [Pyrococcus horikoshii, Pyrococcus yayanosii, Pyrococcus furiosus]
Cloning: expressed in Escherichia coli BL21(DE3) cells [Pyrococcus horikoshii, Pyrococcus yayanosii, Pyrococcus furiosus]
Purification: Resource Q column chromatography and Superose 12 column chromatography [Pyrococcus horikoshii, Pyrococcus yayanosii, Pyrococcus furiosus]
Names used: glyoxylate/hydroxypyruvate reductase [Pyrococcus horikoshii, Pyrococcus yayanosii, Pyrococcus furiosus]; GRHPR [Pyrococcus horikoshii, Pyrococcus yayanosii, Pyrococcus furiosus]

But, S.Y.; Egorova, S.V.; Khmelenina, V.N.; Trotsenko, Y.A. Biochemical properties and phylogeny of hydroxypyruvate reductases from methanotrophic bacteria with different C1-assimilation pathways (2017), Biochemistry (Moscow), 82, 1295-1303 .
Organisms: Methylococcus capsulatus, Methylococcus capsulatus Bath, Methylosinus trichosporium, Methylotuvimicrobium alcaliphilum, Methylotuvimicrobium alcaliphilum 20Z
Protein: MCA1407 (Q608T2) [Methylococcus capsulatus, Methylococcus capsulatus Bath]
Substrates and products: 3-hydroxypyruvate + NADH + H+ => D-glycerate + NAD+ [Methylosinus trichosporium, Methylotuvimicrobium alcaliphilum, Methylococcus capsulatus, Methylococcus capsulatus Bath, Methylotuvimicrobium alcaliphilum 20Z]; 3-hydroxypyruvate + NADPH + H+ => D-glycerate + NADP+ [Methylosinus trichosporium, Methylotuvimicrobium alcaliphilum, Methylococcus capsulatus, Methylococcus capsulatus Bath, Methylotuvimicrobium alcaliphilum 20Z]; glyoxylate + NADH + H+ => glycolate + NAD+ (24% of the activity with 3-hydroxypyruvate) [Methylosinus trichosporium]; glyoxylate + NADH + H+ => glycolate + NAD+ (60% of the activity with 3-hydroxypyruvate) [Methylotuvimicrobium alcaliphilum, Methylotuvimicrobium alcaliphilum 20Z]; glyoxylate + NADH + H+ => glycolate + NAD+ (97% of the activity with 3-hydroxypyruvate) [Methylococcus capsulatus, Methylococcus capsulatus Bath]; enzyme catalyzes NAD(P)H-dependent reduction of hydroxypyruvate or glyoxylate, but does not catalyze the reverse reactions of D-glycerate or glycolate oxidation. No substrates: pyruvate, lactate, oxaloacetate, and 2-oxoglutarate [Methylosinus trichosporium, Methylotuvimicrobium alcaliphilum, Methylococcus capsulatus, Methylococcus capsulatus Bath, Methylotuvimicrobium alcaliphilum 20Z]
Cofactors: NADH (NADPH is preferred over NADH) [Methylotuvimicrobium alcaliphilum]; NADH (NADH is preferred over NADPH) [Methylosinus trichosporium, Methylococcus capsulatus]; NADPH (NADPH is preferred over NADH) [Methylotuvimicrobium alcaliphilum]; NADPH (NADH is preferred over NADPH) [Methylosinus trichosporium, Methylococcus capsulatus]
Activators (+): 2-oxoglutarate (5 mM, 231% of initial activity) [Methylotuvimicrobium alcaliphilum]; acetyl-CoA (5 mM, 120% of initial activity) [Methylosinus trichosporium]; ADP (5 mM, 298% of initial activity) [Methylotuvimicrobium alcaliphilum]; ATP (5 mM, 305% of initial activity) [Methylotuvimicrobium alcaliphilum]; citrate (5 mM, 399% of initial activity) [Methylotuvimicrobium alcaliphilum]; diphosphate (5 mM, 152% of initial activity) [Methylosinus trichosporium]; diphosphate (5 mM, 362% of initial activity) [Methylotuvimicrobium alcaliphilum]; fructose 1,6-diphosphate (5 mM, 244% of initial activity) [Methylotuvimicrobium alcaliphilum]; glucose 6-phosphate (5 mM, 134% of initial activity) [Methylosinus trichosporium]; glucose 6-phosphate (5 mM, 163% of initial activity) [Methylotuvimicrobium alcaliphilum]; glycerate (5 mM, 244% of initial activity) [Methylococcus capsulatus]; NAD+ (1 mM, substrate NADH, 157% of initial activity) [Methylotuvimicrobium alcaliphilum]; NADP+ (1 mM, substrate NADH, 104% of initial activity) [Methylococcus capsulatus]; NADP+ (1 mM, substrate NADH, 114% of initial activity) [Methylotuvimicrobium alcaliphilum]; NADP+ (1 mM, substrate NADPH, 199% of initial activity) [Methylotuvimicrobium alcaliphilum]; NADP+ (1 mM, substrate NADPH, 200% of initial activity) [Methylococcus capsulatus]; oxaloacetate (5 mM, 119% of initial activity) [Methylosinus trichosporium]; oxaloacetate (5 mM, 231% of initial activity) [Methylotuvimicrobium alcaliphilum]; Ribulose 1,5-diphosphate (5 mM, 170% of initial activity) [Methylosinus trichosporium]; Ribulose 1,5-diphosphate (5 mM, 325% of initial activity) [Methylotuvimicrobium alcaliphilum]; ribulose 5-phosphate (5 mM, 109% of initial activity) [Methylosinus trichosporium]; serine (5 mM, 180% of initial activity) [Methylotuvimicrobium alcaliphilum]
Inhibitors (-): 2-oxoglutarate (5 mM, 80% of initial activity) [Methylosinus trichosporium]; acetyl-CoA (5 mM, 58% of initial activity) [Methylococcus capsulatus, Methylotuvimicrobium alcaliphilum]; ADP (5 mM, 94% of initial activity) [Methylococcus capsulatus]; ADP (5 mM, 78% of initial activity) [Methylosinus trichosporium]; ATP (5 mM, 78% of initial activity) [Methylococcus capsulatus]; ATP (5 mM, 57% of initial activity) [Methylosinus trichosporium]; glucose 6-phosphate (5 mM, 49% of initial activity) [Methylococcus capsulatus]; glucose 6-phosphate (5 mM, 91% of initial activity) [Methylosinus trichosporium]; NAD+ (1 mM, substrate NADH, 92% of initial activity; 1 mM, substrate NADPH, 54% of initial activity) [Methylococcus capsulatus]; NAD+ (1 mM, substrate NADH, 86% of initial activity; 1 mM, substrate NADPH, 72% of initial activity) [Methylosinus trichosporium]; NAD+ (1 mM, substrate NADPH, 64% of initial activity) [Methylotuvimicrobium alcaliphilum]; NADP+ (1 mM, substrate NADH, 81% of initial activity; 1 mM, substrate NADPH, 87% of initial activity) [Methylosinus trichosporium]; phosphate (5 mM, 67% of initial activity) [Methylococcus capsulatus, Methylotuvimicrobium alcaliphilum]; phosphoenolpyruvate (5 mM, 41% of initial activity) [Methylococcus capsulatus, Methylosinus trichosporium, Methylotuvimicrobium alcaliphilum]; pyruvate (5 mM, 78% of initial activity) [Methylococcus capsulatus, Methylotuvimicrobium alcaliphilum]; pyruvate (5 mM, 67% of initial activity) [Methylosinus trichosporium]; ribulose 5-phosphate (5 mM, 47% of initial activity) [Methylococcus capsulatus, Methylotuvimicrobium alcaliphilum]
KM: 0.013 mM for NADH (cosubsubstrate glyoxylate, 30°C, pH 7) [Methylosinus trichosporium]; 0.015 mM for NADH (cosubsubstrate glyoxylate, 37°C, pH 7) [Methylococcus capsulatus]; 0.028 mM for NADPH (cosubsubstrate glyoxylate, 37°C, pH 7) [Methylotuvimicrobium alcaliphilum]; 0.028 mM for NADH (cosubsubstrate 3-hydroxypyruvate, 30°C, pH 7) [Methylosinus trichosporium]; 0.03 mM for NADH (cosubsubstrate 3-hydroxypyruvate, 37°C, pH 7) [Methylococcus capsulatus]; 0.055 mM for NADPH (cosubsubstrate 3-hydroxypyruvate, 37°C, pH 7) [Methylotuvimicrobium alcaliphilum]; 0.057 mM for 3-hydroxypyruvate (cosubstrate NADH, pH 7, 37°C) [Methylococcus capsulatus]; 0.07 mM for NADH (cosubsubstrate glyoxylate, 37°C, pH 7) [Methylotuvimicrobium alcaliphilum]; 0.08 mM for NADH (cosubsubstrate 3-hydroxypyruvate, 37°C, pH 7) [Methylotuvimicrobium alcaliphilum]; 0.11 mM for NADPH (cosubsubstrate 3-hydroxypyruvate, 30°C, pH 7) [Methylosinus trichosporium]; 0.14 mM for 3-hydroxypyruvate (cosubstrate NADH, pH 7, 30°C) [Methylosinus trichosporium]; 0.16 mM for NADPH (cosubsubstrate 3-hydroxypyruvate, 37°C, pH 7) [Methylococcus capsulatus]; 0.17 mM for 3-hydroxypyruvate (cosubstrate NADPH, pH 7, 37°C) [Methylotuvimicrobium alcaliphilum]; 0.22 mM for NADPH (cosubsubstrate glyoxylate, 30°C, pH 7) [Methylosinus trichosporium]; 0.5 mM for 3-hydroxypyruvate (cosubstrate NADPH, pH 7, 37°C) [Methylococcus capsulatus]; 0.6 mM for 3-hydroxypyruvate (cosubstrate NADH, pH 7, 37°C) [Methylotuvimicrobium alcaliphilum]; 1.2 mM for 3-hydroxypyruvate (cosubstrate NADPH, pH 7, 30°C) [Methylosinus trichosporium]; 3 mM for glyoxylate (cosubstrate NADH, pH 7, 37°C) [Methylotuvimicrobium alcaliphilum]; 3.9 mM for glyoxylate (cosubstrate NADH, pH 7, 37°C) [Methylococcus capsulatus]; 11 mM for glyoxylate (cosubstrate NADPH, pH 7, 37°C) [Methylotuvimicrobium alcaliphilum]; 18 mM for glyoxylate (cosubstrate NADPH, pH 7, 30°C) [Methylosinus trichosporium]; 22 mM for glyoxylate (cosubstrate NADH, pH 7, 30°C) [Methylosinus trichosporium]
kcat: 14 s-1 for NADH (cosubsubstrate 3-hydroxypyruvate, 37°C, pH 7) [Methylotuvimicrobium alcaliphilum]; 19 s-1 for glyoxylate (cosubstrate NADH, pH 7, 37°C) [Methylotuvimicrobium alcaliphilum]; 19 s-1 for NADH (cosubsubstrate glyoxylate, 37°C, pH 7) [Methylotuvimicrobium alcaliphilum]; 23 s-1 for NADPH (cosubsubstrate 3-hydroxypyruvate, 37°C, pH 7) [Methylococcus capsulatus]; 30 s-1 for 3-hydroxypyruvate (cosubstrate NADH, pH 7, 37°C) [Methylotuvimicrobium alcaliphilum]; 38 s-1 for 3-hydroxypyruvate (cosubstrate NADPH, pH 7, 37°C) [Methylococcus capsulatus]; 41 s-1 for glyoxylate (cosubstrate NADH, pH 7, 37°C) [Methylococcus capsulatus]; 41 s-1 for NADH (cosubsubstrate glyoxylate, 37°C, pH 7) [Methylococcus capsulatus]; 42 s-1 for 3-hydroxypyruvate (cosubstrate NADH, pH 7, 37°C) [Methylococcus capsulatus]; 42 s-1 for NADH (cosubsubstrate 3-hydroxypyruvate, 37°C, pH 7) [Methylococcus capsulatus]; 48 s-1 for 3-hydroxypyruvate (cosubstrate NADPH, pH 7, 37°C) [Methylotuvimicrobium alcaliphilum]; 48 s-1 for NADPH (cosubsubstrate 3-hydroxypyruvate, 37°C, pH 7) [Methylotuvimicrobium alcaliphilum]; 52 s-1 for glyoxylate (cosubstrate NADPH, pH 7, 30°C) [Methylosinus trichosporium]; 52 s-1 for NADPH (cosubsubstrate glyoxylate, 30°C, pH 7) [Methylosinus trichosporium]; 88 s-1 for glyoxylate (cosubstrate NADPH, pH 7, 37°C) [Methylotuvimicrobium alcaliphilum]; 88 s-1 for NADPH (cosubsubstrate glyoxylate, 37°C, pH 7) [Methylotuvimicrobium alcaliphilum]; 166 s-1 for glyoxylate (cosubstrate NADH, pH 7, 30°C) [Methylosinus trichosporium]; 166 s-1 for NADH (cosubsubstrate glyoxylate, 30°C, pH 7) [Methylosinus trichosporium]; 284 s-1 for NADPH (cosubsubstrate 3-hydroxypyruvate, 30°C, pH 7) [Methylosinus trichosporium]; 288 s-1 for 3-hydroxypyruvate (cosubstrate NADPH, pH 7, 30°C) [Methylosinus trichosporium]; 687 s-1 for 3-hydroxypyruvate (cosubstrate NADH, pH 7, 30°C) [Methylosinus trichosporium]; 687 s-1 for NADH (cosubsubstrate 3-hydroxypyruvate, 30°C, pH 7) [Methylosinus trichosporium]
kcat/KM: 2.9 mM-1 s-1 for glyoxylate (cosubstrate NADPH, pH 7, 30°C) [Methylosinus trichosporium]; 6 mM-1 s-1 for glyoxylate (cosubstrate NADH, pH 7, 37°C) [Methylotuvimicrobium alcaliphilum, Methylococcus capsulatus]; 7.5 mM-1 s-1 for glyoxylate (cosubstrate NADH, pH 7, 30°C) [Methylosinus trichosporium]; 8 mM-1 s-1 for glyoxylate (cosubstrate NADPH, pH 7, 37°C) [Methylotuvimicrobium alcaliphilum]; 10.56 mM-1 s-1 for 3-hydroxypyruvate (cosubstrate NADPH, pH 7, 37°C) [Methylococcus capsulatus]; 50 mM-1 s-1 for 3-hydroxypyruvate (cosubstrate NADH, pH 7, 37°C) [Methylotuvimicrobium alcaliphilum]; 143 mM-1 s-1 for NADPH (cosubsubstrate 3-hydroxypyruvate, 37°C, pH 7) [Methylococcus capsulatus]; 175 mM-1 s-1 for NADH (cosubsubstrate 3-hydroxypyruvate, 37°C, pH 7) [Methylotuvimicrobium alcaliphilum]; 236 mM-1 s-1 for NADPH (cosubsubstrate glyoxylate, 30°C, pH 7) [Methylosinus trichosporium]; 240 mM-1 s-1 for 3-hydroxypyruvate (cosubstrate NADPH, pH 7, 30°C) [Methylosinus trichosporium]; 271 mM-1 s-1 for NADH (cosubsubstrate glyoxylate, 37°C, pH 7) [Methylotuvimicrobium alcaliphilum]; 282 mM-1 s-1 for 3-hydroxypyruvate (cosubstrate NADPH, pH 7, 37°C) [Methylotuvimicrobium alcaliphilum]; 737 mM-1 s-1 for 3-hydroxypyruvate (cosubstrate NADH, pH 7, 37°C) [Methylococcus capsulatus]; 873 mM-1 s-1 for NADPH (cosubsubstrate 3-hydroxypyruvate, 37°C, pH 7) [Methylotuvimicrobium alcaliphilum]; 1400 mM-1 s-1 for NADH (cosubsubstrate 3-hydroxypyruvate, 37°C, pH 7) [Methylococcus capsulatus]; 2582 mM-1 s-1 for NADPH (cosubsubstrate 3-hydroxypyruvate, 30°C, pH 7) [Methylosinus trichosporium]; 2733 mM-1 s-1 for NADH (cosubsubstrate glyoxylate, 37°C, pH 7) [Methylococcus capsulatus]; 3142 mM-1 s-1 for NADPH (cosubsubstrate glyoxylate, 37°C, pH 7) [Methylotuvimicrobium alcaliphilum]; 4907 mM-1 s-1 for 3-hydroxypyruvate (cosubstrate NADH, pH 7, 30°C) [Methylosinus trichosporium]; 12769 mM-1 s-1 for NADH (cosubsubstrate glyoxylate, 30°C, pH 7) [Methylosinus trichosporium]; 24535 mM-1 s-1 for NADH (cosubsubstrate 3-hydroxypyruvate, 30°C, pH 7) [Methylosinus trichosporium]
pH optimum: 7 [Methylosinus trichosporium, Methylotuvimicrobium alcaliphilum, Methylococcus capsulatus]
Temperature optimum: 60 °C [Methylosinus trichosporium, Methylotuvimicrobium alcaliphilum, Methylococcus capsulatus]
Cloning: expression in Escherichia coli [Methylosinus trichosporium, Methylotuvimicrobium alcaliphilum, Methylococcus capsulatus]
Names used: DVE02_v2_12566 [Methylosinus trichosporium]; HPR [Methylosinus trichosporium, Methylotuvimicrobium alcaliphilum, Methylococcus capsulatus]; LCv4_3219 [Methylotuvimicrobium alcaliphilum]; MCA1407 [Methylococcus capsulatus]

Kutner, J.; Shabalin, I.G.; Matelska, D.; Handing, K.B.; Gasiorowska, O.; Sroka, P.; Gorna, M.W.; Ginalski, K.; Wozniak, K.; Minor, W. Structural, biochemical, and evolutionary characterizations of glyoxylate/hydroxypyruvate reductases show their division into two distinct subfamilies (2018), Biochemistry, 57, 963-977 .
Organisms: Sinorhizobium meliloti
Protein: SMc04462 (Q92LZ4), SMc02828 (Q92T34)
Substrates and products: 2-dehydro-D-gluconate + NADPH + H+ -> D-gluconate + NADP+; 3-hydroxypyruvate + NADPH + H+ -> D-glycerate + NADP+; glyoxylate + NADPH + H+ -> glycolate + NADP+; phenylpyruvate + NADPH + H+ -> phenyllactate + NADP+; pyruvate + NADPH + H+ -> lactate + NADP+
Cofactors: NADPH
KM: 0.0105 mM for NADPH (pH 7.5, 25°C); 0.059 mM for NADPH (pH 7.5, 25°C); 5.59 mM for phenylpyruvate (pH 7.5, 25°C); 6.14 mM for 3-hydroxypyruvate (K0.5 value, Hill coefficient 1.74, pH 7.5, 25°C); 6.58 mM for phenylpyruvate (pH 7.5, 25°C); 9.35 mM for 3-hydroxypyruvate (pH 7.5, 25°C); 9.69 mM for pyruvate (pH 7.5, 25°C); 11 mM for 2-dehydro-D-gluconate (pH 7.5, 25°C); 12.3 mM for glyoxylate (K0.5 value, Hill coefficient 1.83, pH 7.5, 25°C); 80 mM for glyoxylate (K0.5 value, Hill coefficient 1.48, pH 7.5, 25°C)
kcat/KM: 0.057 mM-1 s-1 for pyruvate (pH 7.5, 25°C); 0.27 mM-1 s-1 for phenylpyruvate (pH 7.5, 25°C); 0.37 mM-1 s-1 for phenylpyruvate (pH 7.5, 25°C); 0.81 mM-1 s-1 for glyoxylate (K0.5 value, Hill coefficient 1.48, pH 7.5, 25°C); 0.94 mM-1 s-1 for 2-dehydro-D-gluconate (pH 7.5, 25°C); 1.2 mM-1 s-1 for 3-hydroxypyruvate (pH 7.5, 25°C); 1.72 mM-1 s-1 for glyoxylate (Hill coefficient 1.83, pH 7.5, 25°C); 9.31 mM-1 s-1 for 3-hydroxypyruvate (K0.5 value, Hill coefficient 1.74, pH 7.5, 25°C); 371 mM-1 s-1 for NADPH (pH 7.5, 25°C); 773 mM-1 s-1 for NADPH (pH 7.5, 25°C)
Crystal structure: structures in apo forms and in complexes with cofactors and substrates/substrate analogues
Names used: GhrA; GhrB; SMc02828; SMc04462

Xu, J.; Fang, X.; Li, C.; Zhao, Q.; Martin, C.; Chen, X.; Yang, L. Characterization of Arabidopsis thaliana hydroxyphenylpyruvate reductases in the tyrosine conversion pathway (2018), Front. Plant Sci., 9, 1305 .
Organisms: Arabidopsis thaliana, Arabidopsis thaliana Col-0
Protein: A0A178WMD4, HPR2 (Q9CA90) (A0A178WMD4: catalyzes reactions of EC 1.1.1.79 and EC 1.1.1.81; HPR2 (Q9CA90): catalyzes reactions of EC 1.1.1.237 and EC 1.1.1.81) [Arabidopsis thaliana]; HPR2 (Q9CA90) [Arabidopsis thaliana Col-0]
Natural substrates and products: 4-hydroxyphenylpyruvate + NADPH + H+ -> 3-(4-hydroxyphenyl)lactate + NADP+ [Arabidopsis thaliana]; hydroxypyruvate + NADPH + H+ <=> D-glycerate + NADP+ [Arabidopsis thaliana]
Substrates and products: 4-hydroxyphenylpyruvate + NADPH + H+ -> 3-(4-hydroxyphenyl)lactate + NADP+ (reaction of EC 1.1.1.237) [Arabidopsis thaliana]; hydroxypyruvate + NADPH + H+ -> D-glycerate + NADP+ [Arabidopsis thaliana]; hydroxypyruvate + NADPH + H+ <=> D-glycerate + NADP+ (best substrate) [Arabidopsis thaliana]; isoform HPPR2 has both hydroxyphenylpyruvate reductase and hydroxypyruvate reductase activities [Arabidopsis thaliana, Arabidopsis thaliana Col-0]; phenylpyruvate + NADPH + H+ -> D-phenyllactate + NADP+ [Arabidopsis thaliana]; phenylpyruvate + NADPH + H+ -> phenyllactate + NADP+ [Arabidopsis thaliana]
Cofactors: NADPH [Arabidopsis thaliana]
KM: 0.8 mM for 4-hydroxyphenylpyruvate (pH 7.0, 30°C, recombinant enzyme) [Arabidopsis thaliana]; 1.05 mM for Hydroxypyruvate (pH 7, 30°C) [Arabidopsis thaliana]; 1.05 mM for Hydroxypyruvate (pH 7.0, 30°C, recombinant enzyme) [Arabidopsis thaliana]; 1.5-2 mM for phenylpyruvate (pH 7, 30°C) [Arabidopsis thaliana]; 3.57 mM for Hydroxypyruvate (pH 7, 30°C) [Arabidopsis thaliana]; 3.7 mM for phenylpyruvate (pH 7, 30°C) [Arabidopsis thaliana]; 3.7 mM for phenylpyruvate (pH 7.0, 30°C, recombinant enzyme) [Arabidopsis thaliana]
kcat: 0.033 s-1 for phenylpyruvate (pH 7, 30°C) [Arabidopsis thaliana]; 0.033 s-1 for phenylpyruvate (pH 7.0, 30°C, recombinant enzyme) [Arabidopsis thaliana]; 0.05 s-1 for Hydroxypyruvate (pH 7, 30°C) [Arabidopsis thaliana]; 0.122 s-1 for 4-hydroxyphenylpyruvate (pH 7.0, 30°C, recombinant enzyme) [Arabidopsis thaliana]; 0.61 s-1 for phenylpyruvate (pH 7, 30°C) [Arabidopsis thaliana]; 0.927 s-1 for Hydroxypyruvate (pH 7.0, 30°C, recombinant enzyme) [Arabidopsis thaliana]; 0.93 s-1 for Hydroxypyruvate (pH 7, 30°C) [Arabidopsis thaliana]
kcat/KM: 0.009 mM-1 s-1 for phenylpyruvate (pH 7.0, 30°C, recombinant enzyme) [Arabidopsis thaliana]; 0.009 mM-1 s-1 for phenylpyruvate (pH 7, 30°C) [Arabidopsis thaliana]; 0.015 mM-1 s-1 for Hydroxypyruvate (pH 7, 30°C) [Arabidopsis thaliana]; 0.153 mM-1 s-1 for 4-hydroxyphenylpyruvate (pH 7.0, 30°C, recombinant enzyme) [Arabidopsis thaliana]; 0.4 mM-1 s-1 for phenylpyruvate (pH 7, 30°C) [Arabidopsis thaliana]; 0.95 mM-1 s-1 for Hydroxypyruvate (pH 7, 30°C) [Arabidopsis thaliana]
Function: evolution (no hydroxyphenylpyruvate reductase (HPPR) activity by isozyme HPPR4 from Arabidopsis thaliana. Isozyme HPPR2 mainly shows hydroxypyruvate reductase (HPR) activity, while isozyme HPPR3 mainly shows 4-hydroxyphenylpyruvate reductase (EC 1.1.1.237) activity. Enzyme HPPR2 belongs to the family of D-isomer-specific 2-hydroxyacid dehydrogenases, group II) [Arabidopsis thaliana]; malfunction (Arabidopsis thaliana mutants defective in either HPPR2 or HPPR3 isozyme contain lower amounts of pHPL and are impaired in conversion of tyrosine to pHPL. Furthermore, a loss-of-function mutation in tyrosine aminotransferase (TAT) also reduces the pHPL accumulation in plants) [Arabidopsis thaliana]; metabolism (in vitro characterization of the recombinant proteins reveals that HPPR2 has both hydroxypyruvate reductase (HPR EC 1.1.1.81, main activity) and hydroxyphenylpyruvate reductase (HPPR, EC 1.1.1.237) activities, whereas HPPR3 has a strong preference for pHPP, and both enzymes are localized in the cytosol. In Arabidopsis thaliana, HPPR2 and HPPR3, together with tyrosine aminotransferase 1 (TAT1), constitute to a probably conserved biosynthetic pathway from tyrosine to 4-hydroxyphenyllactic acid (pHPL), from which some specialized metabolites, such as rosmarinic acid (RA), can be generated in specific groups of plants. Role of HPPR in the tyrosine conversion pathway, overview) [Arabidopsis thaliana]; physiological function (Arabidopsis mutants defective in either isoform HPPR2 or HPPR3 contain lower amounts of 4-hydroxyphenyllactic acid and are impaired in conversion of tyrosine to 4-hydroxyphenyllactic acid) [Arabidopsis thaliana]; physiological function (hydroxyphenylpyruvate reductase (HPPR), which catalyzes the reduction of 4-hydroxyphenylpyruvic acid (pHPP) to 4-hydroxyphenyllactic acid (pHPL), is the key enzyme in the biosynthesis of rosmarinic acid (RA) from tyrosine and, so far, HPPR activity is reported only from the RA-accumulating plants) [Arabidopsis thaliana]
Localisation: cytosol [Arabidopsis thaliana]
Source tissue: cauline leaf [Arabidopsis thaliana]; flower [Arabidopsis thaliana]; high overall expression in seedling [Arabidopsis thaliana]; quantitative reverse transcription PCR enzyme expression analysis [Arabidopsis thaliana]; rosette leaf [Arabidopsis thaliana]; seedling [Arabidopsis thaliana]; stamen (of young flowers) [Arabidopsis thaliana]; stem [Arabidopsis thaliana]; trichome [Arabidopsis thaliana]
Variants: expression analysis of HPPR2, HPPR3, and other pathway-related enzymes in mutant strains, HPPR2 mutant phenotype, overview [Arabidopsis thaliana]
pH optimum: 7 (assay at) [Arabidopsis thaliana]
Temperature optimum: 30 °C (assay at) [Arabidopsis thaliana]
Cloning: isozyme HPPR2, sequence comparisons and phylogenetic analysis, quantitative reverse transcription PCR enzyme expression analysis, recombinant expression of His-tagged enzyme in Escherichia coli strain Rose-gami B (DE3). Recombinant expression of GFP-tagged enzyme in Arabidopsis thaliana protoplasts [Arabidopsis thaliana]
Purification: recombinant His-tagged enzyme from Escherichia coli strain Rose-gami B (DE3) by nickel affinity chromatography and desalting gel filtration [Arabidopsis thaliana]
Names used: At1g79870 [Arabidopsis thaliana]; AXX17_At1g12940 [Arabidopsis thaliana]; HPPR2 [Arabidopsis thaliana]; HPPR3 [Arabidopsis thaliana]; HPR2 [Arabidopsis thaliana]; HPR3 [Arabidopsis thaliana]; cf. EC 1.1.1.237 [Arabidopsis thaliana]

Timm, S.; Nunes-Nesi, A.; Paernik, T.; Morgenthal, K.; Wienkoop, S.; Keerberg, O.; Weckwerth, W.; Kleczkowski, L.A.; Fernie, A.R.; Bauwe, H. A cytosolic pathway for the conversion of hydroxypyruvate to glycerate during photorespiration in Arabidopsis (2008), Plant Cell, 20, 2848-2859 .
Organisms: Arabidopsis thaliana, Arabidopsis thaliana Col-0
Protein: HPR2 (Q9CA90) [Arabidopsis thaliana, Arabidopsis thaliana Col-0]
Natural substrates and products: hydroxypyruvate + NADPH + H+ <=> D-glycerate + NADP+ [Arabidopsis thaliana, Arabidopsis thaliana Col-0]
Substrates and products: hydroxypyruvate + NADH + H+ -> D-glycerate + NAD+ (low activity) [Arabidopsis thaliana, Arabidopsis thaliana Col-0]; hydroxypyruvate + NADPH + H+ -> D-glycerate + NADP+ [Arabidopsis thaliana, Arabidopsis thaliana Col-0]; enzyme HPR2 shows relaxed substrate and cofactor specificity, it also has glyoxylate reductase (NADP+) activity (EC 1.1.1.79). Irreversibility of the HPR2 reaction has been reported [Arabidopsis thaliana, Arabidopsis thaliana Col-0]
Cofactors: NAD+ [Arabidopsis thaliana]; NADH [Arabidopsis thaliana]; NADP+ [Arabidopsis thaliana]; NADPH (preferred cofactor, 4fold higher activity compared to NADH) [Arabidopsis thaliana]
Inhibitors (-): oxalate (strong inhibition) [Arabidopsis thaliana]
Function: evolution (HPR1 and HPR2 are the major hydroxypyruvate-reducing enzymes in leaves) [Arabidopsis thaliana]; malfunction (deletion of HPR2 results in elevated levels of hydroxypyruvate and other metabolites in leaves. Photosynthetic gas exchange is slightly altered, especially under long-day conditions. Otherwise, the mutant closely resembles wild-type plants. The combined deletion of both HPR1 and HPR2 results in distinct air-sensitivity and a dramatic reduction in photosynthetic performance. Knockout of both HPR1 and HPR2 alters steady-state metabolite profiles. Knockout of either HPR1 or HPR2 alters photosynthetic gas exchange) [Arabidopsis thaliana]; physiological function (the enzyme activity shows that photorespiratory metabolism is not confined to chloroplasts, peroxisomes, and mitochondria but also extends to the cytosol. The extent to which cytosolic reactions contribute to the operation of the photorespiratory cycle in varying natural environments might be dynamically regulated by the availability of NADH in the context of peroxisomal redox homeostasis. But isozyme HPR1 plays the dominant role in photorespiration) [Arabidopsis thaliana]
Localisation: cytosol [Arabidopsis thaliana]
Source tissue: cauline leaf (high expression level) [Arabidopsis thaliana]; flower (lower expression level) [Arabidopsis thaliana]; RT-PCR enzyme expression analysis, overview [Arabidopsis thaliana]; root (lower expression level) [Arabidopsis thaliana]; rosette leaf (high expression level) [Arabidopsis thaliana]; silique (moderate expression level) [Arabidopsis thaliana]; stem (moderate expression level) [Arabidopsis thaliana]
Variants: deletion of HPR2 by T-DNA insertion, HPR2 knockout plants do not show visually noticeable impairments in air, but combined deletion of HPR1 and HPR2 is detrimental to air-grown mutants. Crossing of hpr1-1 and hpr2-1 leads to functional inactivation of both genes. Knockout of both HPR1 and HPR2 alters steady-state metabolite profiles and photorespiratory 13C fluxes. The leaf glycerate content remains essentially unaltered in the hpr2 mutant and is increased in hpr1 and the double knockout plant. Knockout of either HPR1 or HPR2 alters photosynthetic gas exchange [Arabidopsis thaliana]
Subunits: x * 34200, about, sequence calculation [Arabidopsis thaliana]; the enzyme contains a D-isomer-specific 2-hydroxyacid dehydrogenase domain [Arabidopsis thaliana]
Cloning: gene HPR2, At1g70870, recombinant expression of tagged HPR2 in a hpr1-knockout mutant Arabidopsis thaliana strain, RT-PCR enzyme expression analysis [Arabidopsis thaliana]
Purification: recombinant tagged enzyme HPR2 from hpr1-knockout mutant Arabidopsis thaliana strain by ammonium sulfate fractionation, ion-exchange and affinity chromatography [Arabidopsis thaliana]
Names used: cytosolic hydroxypyruvate reductase [Arabidopsis thaliana]; glyoxylate/hydroxypyruvate reductase A (UniProt) [Arabidopsis thaliana]; HPR2 [Arabidopsis thaliana]; hydroxypyruvate reductase [Arabidopsis thaliana]; NAD(P)H-dependent hydroxypyruvate reductase [Arabidopsis thaliana]; NADPH-dependent hydroxypyruvate reductase [Arabidopsis thaliana]